One subsystem of Published model iJS747, a genome-scale metabolic model of Geobacter sulfurreducens PCA: 1 reaction.
The model file names no subsystems; reactions are grouped by the subsystem or pathway that their identifiers have in BiGG, VMH, KEGG or MetaCyc, so a group may be only a fragment of its pathway.

1. ATP maintenance requirment, EC 3.6.1.15, 3.6.1.3, 3.6.1.5
   atp + h2o => adp + h + pi  (cytoplasm)

Subsystem: Biomass and maintenance functions